EC 2.7.1.44: galacturonokinase

Reaction catalysed:
- D-galacturonate + ATP = 1-phospho-alpha-D-galacturonate + ADP + H(+)
Class: Transferases (EC 2.-.-.-) > Transferring phosphorus-containing groups (EC 2.7.-.-) > Phosphotransferases with an alcohol group as acceptor (EC 2.7.1.-)
Rhea reactions: D-galacturonate + ATP = 1-phospho-alpha-D-galacturonate + ADP + H(+) (RHEA:12965)
Cofactors recorded on its proteins: Mg(2+) (1), Mn(2+) (1), Ca(2+) (1)

Swiss-Prot proteins (1 in 1 organisms):
- Arabidopsis thaliana (Mouse-ear cress): GALAK (Q8VYG2)
